multiple organisms: enzymatic reactions outside pathways, EC 1.23

Source: MetaCyc

Reactions:
- syringaresinol + NADPH + H+ => 5,5'-dimethoxylariciresinol + NADP+ (EC 1.23.1.-; RXN-19408)
   enzyme: syringaresinol reductase [Sphingobium sp. SYK-6], encoded by pinZ (G2IMF2)
- violaxanthin + 2 L-ascorbate => zeaxanthin + 2 L-dehydro-ascorbate + 2 H2O (EC 1.23.5.1; RXN-13185)
   enzyme: Violaxanthin de-epoxidase, chloroplastic [Arabidopsis thaliana], encoded by NPQ1 (At1g08550)
   enzyme: Violaxanthin de-epoxidase, chloroplastic [Lactuca sativa], encoded by VDE1 (Q40251); located in chloroplast thylakoid
